Pathway figure: Fructose co‐ingestion to increase carbohydrate availability in athletes
Paper: Fructose co‐ingestion to increase carbohydrate availability in athletes. Cas J. Fuchs, et al. J Physiol. 2019 Jul 15;597(14):3549-3560. PMC6852172, F1
Candidate Homo sapiens genes, from OCR of the figure and alias matching: WDTC1, SLC2A2, SLC2A5, SLC5A1

Caption: A, intestinal glucose and fructose absorption and fructose conversion into glucose and lactate within the enterocytes. Glucose is primarily absorbed via the sodium dependent glucose transporter 1 (SGLT1) and is largely transmitted passively into the portal vein. Fructose is primarily absorbed via glucose transporter 5 (GLUT5) and can be transmitted into the portal vein via glucose transporter 2 (GLUT2) or can be metabolized within the enterocyte. Via first conversion into fructose‐1‐phosphate (via fructokinase) glucose‐6‐phosphate and pyruvate can be formed. Glucose‐6‐phosphate can be converted into glucose (via glucose‐6‐phosphatase) and leave the enterocyte via GLUT2. Pyruvate can be converted into lactate (via lactate dehydrogenase) and leave the enterocyte via monocarboxylate transporter (MCT). B, main pathways involved in hepatic glucose and fructose absorption and fructose conversion into glucose and lactate during exercise. Glucose is primarily taken up via GLUT2 and is largely transmitted passively into the systemic circulation. Fructose can be taken up via GLUT2, GLUT5 and/or GLUT8 and is largely metabolized into glucose and lactate during exercise. Via first conversion into fructose‐1‐phosphate (via fructokinase) glucose‐6‐phosphate and pyruvate can be formed. Glucose‐6‐phosphate can be converted into glucose (via glucose‐6‐phosphatase) and leave the hepatocyte via GLUT2. Glucose‐6‐phosphate can also be used as a substrate for restoring liver glycogen during exercise (via conversion first into glucose‐1‐phosphate and subsequently into UDP‐glucose). However, fructose co‐ingestion is not more effective in preventing liver glycogen depletion during exercise compared to glucose ingestion only, suggesting that liver glycogen storage during exercise may not be a primary pathway. Pyruvate can be used as substrate to provide direct energy to the liver (TCA cycle) or can be converted into lactate (via lactate dehydrogenase) and leave the hepatocyte via the monocarboxylate transporter (MCT). The additional glucose and lactate (derived from fructose) can be used as substrate for oxidation in the muscle during exercise. GLUT, glucose transporter; TCA Cycle, tricarboxylic acid cycle; UDP‐glucose, uridine diphosphate glucose.
